Organism: Homo sapiens
Source: CORUM
Cell line: HeLa nuclear extract
Purification: experimental knowledge based
Reference: PMID 19047373

Subunits (3):
- MED12 (mediator complex subunit 12): Mediator of RNA polymerase II transcription subunit 12
- CDK8 (cyclin dependent kinase 8): Cyclin-dependent kinase 8
- CCNC (cyclin C): Cyclin-C

Complex: CDK8 subcomplex (CCNC, CDK8, MED12)
The human CDK8 subcomplex consisting of four proteins (CDK8, Cyclin C, Med12, and Med13) is a histone kinase that requires Med12 for activity and can function independently of Mediator. Med12, but not Med13, is essential for activating the CDK8 kinase. Med12 and Med13 each also independently interact with the CDK8/Cyclin-C pair. 1:1:1 stoichiometry was established for the CDK8 subcomplex based upon densitometry measurements
Functions: histone kinase activity
